# CmeR regulon

Organism: Campylobacter jejuni subsp. jejuni NCTC 11168 = ATCC 700819
Source: CollecTF

Repressed targets (4):
- Cj0561c, periplasmic protein: site TGTAATATTAGTTACA at NC_002163.1:525013-525028, Beta-gal reporter assay, qRT-PCR [RNA], Visual sequence inspection, PMID 18178742; site TGTAATTTAATTACA at NC_002163.1:524990-525004, Beta-gal reporter assay, qRT-PCR [RNA], Visual sequence inspection, PMID 18178742
Operon Cj0367c to Cj0365c
  - cmeA (Cj0367c), multidrug efflux pump protein CmeA: site TGTAATAAAAATTACA at NC_002163.1:336852-336867, Beta-gal reporter assay, EMSA, Visual sequence inspection, PMID 17166222
  - cmeB (Cj0366c), multidrug efflux pump protein CmeB
  - cmeC (Cj0365c), multidrug efflux pump protein CmeC

Regulator gene: Q0PBE2, transcriptional regulator CmeR
